Ortholog: tRNA 2-thiouridine synthesizing protein E
KEGG ortholog K11179
Symbol: tusE, dsrC
EC: 2.8.1.-

## Pathways
- Sulfur relay system (map04122)

## Functional classification
- KEGG Orthology (KO) > Brite Hierarchies > Protein families: genetic information processing > Transfer RNA biogenesis
- Transfer RNA biogenesis > Prokaryotic type > tRNA modification factors > Thiolation factors

## Genes in model organisms
- Escherichia coli K-12 MG1655: tusE
- Pseudomonas aeruginosa PAO1: PA2608

## Cross-references
- COG: COG2920

## References
- Ikeuchi Y et al. Mechanistic insights into sulfur relay by multiple sulfur mediators involved in thiouridine biosynthesis at tRNA wobble positions. Mol Cell 21:97-108 (2006) doi:10.1016/j.molcel.2005.11.001
